DLST (dihydrolipoamide S-succinyltransferase (E2 component of 2-oxo-glutarate complex))
Signalling relations curated in SPIKE. Organism: Homo sapiens.

- Interacts with: OPTN (Y2H) [PMID 16169070]; RUSC2 (IP) [PMID 16169070]; PAK4 (IP) [PMID 16169070]; SCFD1 (IP) [PMID 16169070]; TUBB4B (Y2H) [PMID 16169070]; IKBKE (Y2H) [PMID 17145710, 17353931]; PFN2 (IP) [PMID 16169070]; GRB2 (Y2H) [PMID 17145710]; OGDH (IP) [PMID 16189514]; FLII (IP) [PMID 16169070]; NAP1L1 (IP) [PMID 16169070]; DLG5 (IP) [PMID 16169070]; ZBTB16 (IP) [PMID 16169070]; NDRG1 (Y2H) [PMID 17145710, 17220478]; UMPS (IP) [PMID 16169070]; ZHX1 (IP) [PMID 16169070, 16713569]; KPNA6 (IP) [PMID 16713569]; ARIH2 (IP) [PMID 16169070]; KPNA5 (IP) [PMID 16713569]; CCDC86 (Y2H) [PMID 16169070, 17145710]